Subunit: PTPRN
Organism: Homo sapiens

Complexes listed under this subunit:
PTPRN x2 [PDB; PDB:3np5, PDB:3n4w, PDB:3ng8, PDB:2qt7, PDB:2i1y, PDB:3n01]